Alterations in TFH cells during aging
T Follicular Helper Cell Development and Functionality in Immune Aging. Claire E. Gustafson, et al. Clin Sci (Lond). 2018 Sep 14;132(17):1925-1935. PMC6420344, F1

During a primary immune response, naïve CD4 T cells (Na) are recruited from the blood into the tissue, where they interaction with dendritic cells (DC). If activated via their T cell receptor in conjugation with the appropriate co-stimulation, naïve CD4 T cells upregulate CXCR5 and move into the B cell follicle. These precursor TFH cells (pTFH ) interact with local B cells to undergo full maturation into bona fide TFH cells, which again interact with B cells within germinal centers. This germinal center interaction induces the production of high affinity antibodies as well as the release of activated memory TFH cells (*TFH ) from the tissue back into the blood. Memory TFH cells in the blood can also be re-recruited into the follicle upon secondary exposure (i.e. memory recall) to rapidly promote the production of antibodies. TFH responses can be inhibited by T follicular regulatory cells (TFR) within follicles. During aging, multiple changes in this pathway occur, including alterations of naïve CD4 and TFH cell frequencies within the blood, reductions in TFH -B cell interactions and increases in TFR cells - which in turn lead to lower production of antigen-specific antibodies and activated TFH cells.
